# POLR3G (RNA polymerase III subunit G)

Organism: Homo sapiens
Source: CollecTRI2
Regulator class: candidate transcription cofactor
Content: signed links from curated resources and from text mining of abstracts (ExTRI2); counts in brackets are statements of an increase or a decrease

Repressed targets (2):
- FOXA1 (forkhead box A1): ExTRI2; PMID 36497214
- AR (androgen receptor): ExTRI2; PMID 36497214

Targets with no sign in the literature, given a negative sign by the database's default rules (1):
- POLG (DNA polymerase gamma, catalytic subunit): ExTRI2; PMID 28494942
